Ortholog: Straboviridae tail completion protein Gp15
KEGG ortholog K26771
Symbol: gp15

Pathways:
* Virion - Bacteriophages T4 and T7 (map03259)

Functional classification:
* KEGG Orthology (KO) > Brite Hierarchies > Viral protein families > Viral proteins
* Viral proteins > dsDNA viruses (phages) > Escherichia phage

Cross-references:
* TC: 1.K.1.1.1

References:
* Selivanov NA et al. Nucleotide sequences of bacteriophage T4 genes 13, 14 and 15. Nucleic Acids Res 17:3583 (1989) PMID:2657662
* Fokine A et al. The molecular architecture of the bacteriophage T4 neck. J Mol Biol 425:1731-44 (2013) PMID:23434847
